L-tryptophan biosynthesis in Pseudomonas putida (strain GB-1)

Class: Amino-acid biosynthesis

Sub-pathway: L-tryptophan from chorismate
Step 2 of 5: Anthranilate phosphoribosyltransferase, gene trpD (PputGB1_0451), UniProt B0KJB2, EC 2.4.2.18
  N-(5-phospho-beta-D-ribosyl)anthranilate + diphosphate = 5-phospho-alpha-D-ribose 1-diphosphate + anthranilate [RHEA:11768]
  Cofactors: Mg(2+)
  Evidence for the pathway: by sequence model
Step 3 of 5: N-(5'-phosphoribosyl)anthranilate isomerase, gene trpF (PputGB1_1529), UniProt B0KF94, EC 5.3.1.24
  N-(5-phospho-beta-D-ribosyl)anthranilate = 1-(2-carboxyphenylamino)-1-deoxy-D-ribulose 5-phosphate [RHEA:21540]
  Evidence for the pathway: by sequence model
Step 4 of 5: Indole-3-glycerol phosphate synthase, gene trpC (PputGB1_0452), UniProt B0KK35, EC 4.1.1.48
  1-(2-carboxyphenylamino)-1-deoxy-D-ribulose 5-phosphate + H(+) = (1S,2R)-1-C-(indol-3-yl)glycerol 3-phosphate + CO2 + H2O [RHEA:23476]
  Evidence for the pathway: by sequence model
Step 5 of 5: Tryptophan synthase alpha chain, gene trpA (PputGB1_0097), UniProt B0KFW2, EC 4.2.1.20
  (1S,2R)-1-C-(indol-3-yl)glycerol 3-phosphate + L-serine = D-glyceraldehyde 3-phosphate + L-tryptophan + H2O [RHEA:10532]
  Function: The alpha subunit is responsible for the aldol cleavage of indoleglycerol phosphate to indole and glyceraldehyde 3-phosphate.
  Evidence for the pathway: by sequence model
Step 5 of 5: Tryptophan synthase beta chain, gene trpB (PputGB1_0098), UniProt B0KFW3, EC 4.2.1.20
  (1S,2R)-1-C-(indol-3-yl)glycerol 3-phosphate + L-serine = D-glyceraldehyde 3-phosphate + L-tryptophan + H2O [RHEA:10532]
  Cofactors: pyridoxal 5'-phosphate
  Evidence for the pathway: by sequence model
